MNXR96570: CDS 18 0 18 1

Reaction: CTP + Pa hs 18 0 18 1 = diphosphate + Cdpdag hs 18 0 18 1
Not balanced or not checked.
Compounds:
- CTP (MNXM1103718; chebi:37563), C9H12N3O14P3, charge -4, SMILES NC1=NC(=O)N([C@@H]2O[C@H](COP(=O)([O-])OP(=O)([O-])OP(=O)([O-])[O-])[C@@H](O)[C@H]2O)C=C1
- Pa hs 18 0 18 1 (MNXM147253; biggM:pa_hs_18_0_18_1)
- diphosphate (MNXM11; chebi:33019), HO7P2, charge -3, SMILES [H]OP(=O)([O-])OP(=O)([O-])[O-]
- Cdpdag hs 18 0 18 1 (MNXM148146; biggM:cdpdag_hs_18_0_18_1)

The same reaction in each source database:
- BiGG CDS_18_0_18_1 (CDS 18 0 18 1): Diphosphate + Cdpdag hs 18 0 18 1[c] = CTP C9H12N3O14P3 + H+ + Pa hs 18 0 18 1[c]
